RUVBL2: innate immunity interactions
Curated in InnateDB. Organism: Homo sapiens.

- BMI1 physically associates with RUVBL2 (physical association). coimmunoprecipitation, epithelial cell, prostate gland, PMID 24457600
- RNF2 (RING1B) physically associates with RUVBL2 (physical association). anti bait coimmunoprecipitation, epithelial cell, prostate gland, PMID 24457600